MNXR159194: lipidA B Structure transport via ABC system periplasm

Reaction: KDO 2 lipid A with laurate [side 1] + H(+) [side 2] + ADP [side 2] + phosphate [side 2] = KDO 2 lipid A with laurate [side 2] + ATP [side 2] + H2O [side 2]
Mass and charge balanced. Transport between compartments.
Compounds:
- KDO 2 lipid A with laurate (MNXM1093282; biggM:lipaB)
- H(+) (MNXM1; mnx:PROTON), H, charge 1, SMILES [H+]
- ADP (MNXM40333; chebi:456216), C10H12N5O10P2, charge -3, SMILES NC1=NC=NC2=C1N=CN2[C@@H]1O[C@H](COP(=O)([O-])OP(=O)([O-])[O-])[C@@H](O)[C@H]1O
- phosphate (MNXM9; chebi:43474), HO4P, charge -2, SMILES [H]OP(=O)([O-])[O-]
- ATP (MNXM3; chebi:30616), C10H12N5O13P3, charge -4, SMILES NC1=NC=NC2=C1N=CN2[C@@H]1O[C@H](COP(=O)([O-])OP(=O)([O-])OP(=O)([O-])[O-])[C@@H](O)[C@H]1O
- H2O (WATER; mnx:WATER), H2O, charge 0, SMILES [H]O[H]

The same reaction in each source database:
- BiGG LIPABabcpp (lipidA B Structure transport via ABC system periplasm): ADP C10H12N5O10P2 [cytosol] + H+ [cytosol] + Phosphate [cytosol] + KDO 2  lipid  A   with laurate C108H192N2O39P2 [periplasm] = ATP C10H12N5O13P3 [cytosol] + H2O H2O [cytosol] + KDO 2  lipid  A   with laurate C108H192N2O39P2 [cytosol]
